# Reserpine, hydralazine hydrochloride and hydrochlorothiazide
KEGG drug D04265

[Properties]
* Component: Reserpine, Hydralazine hydrochloride, Hydrochlorothiazide

[Efficacy]
* Antihypertensive

[Classification]
* Anatomical Therapeutic Chemical (ATC) classification > C CARDIOVASCULAR SYSTEM > C02 ANTIHYPERTENSIVES > C02A ANTIADRENERGIC AGENTS, CENTRALLY ACTING > C02AA Rauwolfia alkaloids > C02AA52 Reserpine, combinations
* Anatomical Therapeutic Chemical (ATC) classification > C CARDIOVASCULAR SYSTEM > C02 ANTIHYPERTENSIVES > C02L ANTIHYPERTENSIVES AND DIURETICS IN COMBINATION > C02LA Rauwolfia alkaloids and diuretics in combination > C02LA51 Reserpine and diuretics, combinations with other drugs

[Comment]
* ATC code: C02AA52 C02LA51

[Cross-references]
* PubChem: 17398039
